Relations between molecules in a Homo sapiens pathway from PathBank.
The pairs below are inferred automatically from reactions and complexes. Any citations are for those, not for the pair itself.

- Found in complexes with one another: GATA4, NKX2-5, SRF [PMID 15367672].
- Found in complexes with one another: HOPX, SRF.
- GATA4 interacts with NKX2-5 [PMID 9312027, 10075728, 10948187, 12845333, 15542826]; SRF [PMID 11003651, 11158291].
- HOPX interacts with SRF [PMID 12297045].
- NKX2-5 interacts with SRF [PMID 8887666].

Genes (4): GATA4, HOPX, NKX2-5, SRF

Pathway: Hop Pathway in Cardiac Development